Relations of Homo sapiens LCTL in Comparative Toxicogenomics Database, through Pathway Commons
Gene-to-gene relations here were derived automatically, often by joining two papers through a shared chemical. They need not mean that one gene acts on the other.

LCTL has its expression controlled by NOG [PMID 27188386].
LCTL is affected by all-trans-retinoic acid [PMID 21934132]; amiodarone [PMID 19774075]; belinostat [PMID 26272509, 27188386]; butanal [PMID 26079696]; dorsomorphin [PMID 27188386]; entinostat [PMID 26272509, 27188386]; hydroquinone O-beta-D-glucopyranoside [PMID 17103032]; methylmercury chloride [PMID 28001369]; panobinostat [PMID 26272509, 27188386]; phenylmercury acetate [PMID 26272509, 27188386]; sodium arsenite [PMID 34032870]; tebuconazole [PMID 30458266]; trichostatin A [PMID 24935251, 26272509, 27188386]; triclosan [PMID 30510588]; valproic acid [PMID 23179753, 24383497, 26272509, 27188386, 28001369, 29154799].